2,4,6-trimethylbenzaldehyde
Homo sapiens, Comparative Toxicogenomics Database, MeSH C526470

Interactions in context:
- 2,4,6-trimethylbenzaldehyde binds to and results in decreased activity of ESR2 protein (PMID 27633901)
- 2,4,6-trimethylbenzaldehyde binds to and results in decreased activity of NR3C1 protein (PMID 27633901)
- 2,4,6-trimethylbenzaldehyde binds to and results in increased activity of PGR protein (PMID 27633901)
- 2,4,6-trimethylbenzaldehyde binds to and results in increased activity of PPARG protein (PMID 27633901)
